FARSA: pathway-derived functional interactions
Reactome functional interaction network. Organism: Homo sapiens.

- FARSA is functionally linked, without direction, to [same complex] FARSB.